Regulon: GudR regulon
Organism: Acidovorax avenae subsp. citrulli AAC00-1
Source: RegPrecise 3
Regulator type: Transcription factor
Size: 3 genes in 2 operons
Method: comparative genomics reconstruction; positions are relative to the first gene's start codon
Biological process: Glucarate utilization
Regulator family: LacI
Regulator locus tag: Aave_3625
Regulog: GudR - Comamonadaceae

Regulated operons:
Operon tctC4-gudD
  Site: GGATGTTAACGTTAACATCC at -40 (score 5.9)
  tctC4 (Aave_3624): Tripartite tricarboxylate transporter family receptor, putative transporter for uronates
  gudD (Aave_3623): Glucarate dehydratase (EC 4.2.1.40)
Operon gudR
  Site: GGATGTTAACGTTAACATCC at -110 (score 5.9)
  gudR (Aave_3625): Predicted D-glucarate utilization regulator, LacI family
